Suggestion of mechanism of activation of the cyclooxygenase pathway stimulated by Cr-LAAO
Cytosolic phospholipase A2-α participates in lipid body formation and PGE2 release in human neutrophils stimulated with an l-amino acid oxidase from Calloselasma rhodostoma venom. Mauro Valentino Paloschi, et al. Sci Rep. 2020;10:10976. PMC7334223, F6

Suggestion of mechanism of activation of the cyclooxygenase pathway stimulated by Cr-LAAO. The representative scheme shows Cr-LAAO action on neutrophils. Firstly, Cr-LAAO interacts with the cellular membrane by an unknown mechanism (01), leading to PKC activation (02), which stimulates the p38 MAPK phosphorylation (03), and cPLA2 phosphorylation and activation (04). Activated cPLA2 cleaves membrane phospholipids to form arachidonic acid (AA) (05). AA can be catalyzed by COX-1 or COX-2 (06), forming PGH2, metabolized by PTGES (07) to form PGE2 (08) for release (09). Activation of cPLA2 (10) and DGAT (11) may lead to increased numbers of LBs in neutrophils because LB is rich in arachidonic acid (AA) for PGE2synthesis. Cr-LAAO can utilize LBs content to release PGE2 (12). Thus, in the presence of cPLA2-α (CAY10650) (13) and DGAT (A922500) (14) inhibitors, there is a decrease in the PGE2 level released (15). This figure was created using images from Servier Medical Art Commons Attribution 3.0 Unported License (https://smart.servier.com). Servier Medical Art by Servier is licensed under a Creative Commons Attribution 3.0 Unported License.

Automatic matches of the figure's words to Homo sapiens gene names (unchecked): PRRT2, PRKCA, PRKCB, PRKCD, PRKCE, PRKCG, PRKCH, PRKCI, PRKCQ, PRKCZ, PRKD3, CRK, MAPK14, MAPK1, AIMP2, GRAP2, AHSA1, POLDIP2, MAPK11, MAPK12, MAPK13, COX8A, CPOX, COX5A, COX5B, COX6C, COX7C, COX4I1, COX4I2, COX6A1, COX6A2, COX6B1, COX6B2, COX7A1, COX7A2, COX7B, COX7B2, COX8C, PTGES, DGAT1
